Pathway: N(7)-methylguanine-tRNA biosynthesis
Organism: Mesoplasma florum (strain ATCC 33453 / NBRC 100688 / NCTC 11704 / L1) (Acholeplasma florum)

Class: tRNA modification

Member: tRNA (guanine-N(7)-)-methyltransferase, gene trmB (Mfl218), UniProt Q6F1P8, EC 2.1.1.33
  guanosine(46) in tRNA + S-adenosyl-L-methionine = N(7)-methylguanosine(46) in tRNA + S-adenosyl-L-homocysteine [RHEA:42708]
  Function: Catalyzes the formation of N(7)-methylguanine at position 46 (m7G46) in tRNA.
  Evidence for the pathway: by sequence model
